Pentose phosphate pathway in Mus musculus (Mouse)

Class: Carbohydrate degradation

Member: Transketolase, gene Tkt, UniProt P40142, EC 2.2.1.1
  D-sedoheptulose 7-phosphate + D-glyceraldehyde 3-phosphate = aldehydo-D-ribose 5-phosphate + D-xylulose 5-phosphate [RHEA:10508]
  Cofactors: Mg(2+), Ca(2+), Mn(2+), Co(2+), thiamine diphosphate
  Evidence for the pathway: curator inference

Sub-pathway: D-ribose 5-phosphate from D-ribulose 5-phosphate (non-oxidative stage)
Step 1 of 1: Ribose-5-phosphate isomerase, gene Rpia, UniProt P47968, EC 5.3.1.6
  aldehydo-D-ribose 5-phosphate = D-ribulose 5-phosphate [RHEA:14657] PMID:7758956
  Evidence for the pathway: experimental (PMID:7758956)

Sub-pathway: D-glyceraldehyde 3-phosphate and beta-D-fructose 6-phosphate from D-ribose 5-phosphate and D-xylulose 5-phosphate (non-oxidative stage)
Step 2 of 3: Transaldolase, gene Taldo1, UniProt Q93092, EC 2.2.1.2
  D-sedoheptulose 7-phosphate + D-glyceraldehyde 3-phosphate <=> D-erythrose 4-phosphate + beta-D-fructose 6-phosphate [RHEA:17053] PMID:17003133, PMID:27703206
  Location: [Isoform 1]: Nucleus. Cytoplasm. [Isoform 2]: Cytoplasm
  Evidence for the pathway: experimental (PMID:19436114)

Sub-pathway: D-ribulose 5-phosphate from D-glucose 6-phosphate (oxidative stage)
Member: GDH/6PGL endoplasmic bifunctional protein, gene H6pd, UniProt Q8CFX1, EC 1.1.1.47, 1.1.1.363, 3.1.1.31
  D-glucose 6-phosphate + NAD(+) => 6-phospho-D-glucono-1,5-lactone + NADH + H(+) [RHEA:38215] PMID:4169027
  D-glucose 6-phosphate + NADP(+) => 6-phospho-D-glucono-1,5-lactone + NADPH + H(+) [RHEA:15841] PMID:12831846, PMID:4169027
  6-phospho-D-glucono-1,5-lactone + H2O => 6-phospho-D-gluconate + H(+) [RHEA:12556] PMID:12831846
  2-deoxy-D-glucose 6-phosphate + NAD(+) => 2-deoxy-6-phospho-D-glucono-1,5-lactone + NADH + H(+) [RHEA:62064] PMID:4169027
  2-deoxy-D-glucose 6-phosphate + NADP(+) => 2-deoxy-6-phospho-D-glucono-1,5-lactone + NADPH + H(+) [RHEA:62068] PMID:12831846, PMID:18222920, PMID:4169027
  D-galactose 6-phosphate + NADP(+) => 6-phospho-D-galactono-1,5-lactone + NADPH + H(+) [RHEA:62072] PMID:12831846, PMID:4169027
  D-galactose 6-phosphate + NAD(+) => 6-phospho-D-galactono-1,5-lactone + NADH + H(+) [RHEA:62076] PMID:4169027
  D-glucosamine 6-phosphate + NADP(+) => 2-amino-2-deoxy-6-phospho-D-glucono-1,5-lactone + NADPH + 2 H(+) [RHEA:62088] PMID:12831846
  D-glucose + NAD(+) => D-glucono-1,5-lactone + NADH + H(+) [RHEA:14293] PMID:4169027
  D-glucose + NADP(+) => D-glucono-1,5-lactone + NADPH + H(+) [RHEA:14405] PMID:4169027
  D-glucose 6-sulfate + NADP(+) => 6-sulfo-D-glucono-1,5-lactone + NADPH + H(+) [RHEA:62080] PMID:12831846
  Location: Endoplasmic reticulum lumen
  Function: Bifunctional enzyme localized in the lumen of the endoplasmic reticulum that catalyzes the first two steps of the oxidative branch of the pentose phosphate pathway/shunt, an alternative to glycolysis and a major source of reducing power and metabolic intermediates for biosynthetic processes (PubMed:12831846, PubMed:16356929, PubMed:18222920, PubMed:4169027). Has a hexose-6-phosphate dehydrogenase activity, with broad substrate specificity compared to glucose-6-phosphate 1-dehydrogenase/G6PD, and catalyzes the first step of the pentose phosphate pathway (PubMed:12831846, PubMed:18222920, PubMed:4169027). In addition, acts as a 6-phosphogluconolactonase and catalyzes the second step of the pentose phosphate pathway (PubMed:12831846). May have a dehydrogenase activity for alternative substrates including glucosamine 6-phosphate and glucose 6-sulfate (PubMed:12831846). The main function of this enzyme is to provide reducing equivalents such as NADPH to maintain the adequate levels of reductive cofactors in the oxidizing environment of the endoplasmic reticulum (PubMed:12831846, PubMed:16356929, PubMed:17656460, PubMed:18222920). By producing NADPH that is needed by reductases of the lumen of the endoplasmic reticulum like corticosteroid 11-beta-dehydrogenase isozyme 1/HSD11B1, indirectly regulates their activity (PubMed:16356929).
  Evidence for the pathway: experimental (PMID:12831846, PMID:4169027)
Step 1 of 3: Glucose-6-phosphate 1-dehydrogenase 2, gene G6pd2, UniProt P97324, EC 1.-.-.-, 1.1.1.49
  D-glucose 6-phosphate + NADP(+) => 6-phospho-D-glucono-1,5-lactone + NADPH + H(+) [RHEA:15841] PMID:9169132
  NAADP(+) + D-glucose 6-phosphate = NAADPH + 6-phospho-D-glucono-1,5-lactone + H(+) [RHEA:86243]
  Location: Cytoplasm, cytosol. Membrane; Peripheral membrane protein
  Function: Catalyzes the rate-limiting step of the oxidative pentose-phosphate pathway, which represents a route for the dissimilation of carbohydrates besides glycolysis. The main function of this enzyme is to provide reducing power (NADPH) and pentose phosphates for fatty acid and nucleic acid synthesis (PubMed:9169132). Also catalyzes the conversion of NAADPH, which is produced by enzymes such as DUOX1, DUOX2 and NOX5 from NAADP and promotes Ca(2+) signaling during T cell activation, back to NAADP (By similarity).
  Evidence for the pathway: experimental (PMID:9169132)
Step 1 of 3: Glucose-6-phosphate 1-dehydrogenase X, gene G6pdx, UniProt Q00612, EC 1.-.-.-, 1.1.1.49
  D-glucose 6-phosphate + NADP(+) => 6-phospho-D-glucono-1,5-lactone + NADPH + H(+) [RHEA:15841] PMID:12831846
  NAADP(+) + D-glucose 6-phosphate = NAADPH + 6-phospho-D-glucono-1,5-lactone + H(+) [RHEA:86243]
  Location: Cytoplasm, cytosol. Membrane; Peripheral membrane protein
  Function: Catalyzes the rate-limiting step of the oxidative pentose-phosphate pathway, which represents a route for the dissimilation of carbohydrates besides glycolysis. The main function of this enzyme is to provide reducing power (NADPH) and pentose phosphates for fatty acid and nucleic acid synthesis (PubMed:12831846). Also catalyzes the conversion of NAADPH, which is produced by enzymes such as DUOX1, DUOX2 and NOX5 from NAADP and promotes Ca(2+) signaling during T cell activation, back to NAADP (By similarity).
  Evidence for the pathway: experimental (PMID:12831846)
Step 2 of 3: GDH/6PGL endoplasmic bifunctional protein, gene H6pd, UniProt Q8CFX1, EC 1.1.1.47, 1.1.1.363, 3.1.1.31
  D-glucose 6-phosphate + NAD(+) => 6-phospho-D-glucono-1,5-lactone + NADH + H(+) [RHEA:38215] PMID:4169027
  D-glucose 6-phosphate + NADP(+) => 6-phospho-D-glucono-1,5-lactone + NADPH + H(+) [RHEA:15841] PMID:12831846, PMID:4169027
  6-phospho-D-glucono-1,5-lactone + H2O => 6-phospho-D-gluconate + H(+) [RHEA:12556] PMID:12831846
  2-deoxy-D-glucose 6-phosphate + NAD(+) => 2-deoxy-6-phospho-D-glucono-1,5-lactone + NADH + H(+) [RHEA:62064] PMID:4169027
  2-deoxy-D-glucose 6-phosphate + NADP(+) => 2-deoxy-6-phospho-D-glucono-1,5-lactone + NADPH + H(+) [RHEA:62068] PMID:12831846, PMID:18222920, PMID:4169027
  D-galactose 6-phosphate + NADP(+) => 6-phospho-D-galactono-1,5-lactone + NADPH + H(+) [RHEA:62072] PMID:12831846, PMID:4169027
  D-galactose 6-phosphate + NAD(+) => 6-phospho-D-galactono-1,5-lactone + NADH + H(+) [RHEA:62076] PMID:4169027
  D-glucosamine 6-phosphate + NADP(+) => 2-amino-2-deoxy-6-phospho-D-glucono-1,5-lactone + NADPH + 2 H(+) [RHEA:62088] PMID:12831846
  D-glucose + NAD(+) => D-glucono-1,5-lactone + NADH + H(+) [RHEA:14293] PMID:4169027
  D-glucose + NADP(+) => D-glucono-1,5-lactone + NADPH + H(+) [RHEA:14405] PMID:4169027
  D-glucose 6-sulfate + NADP(+) => 6-sulfo-D-glucono-1,5-lactone + NADPH + H(+) [RHEA:62080] PMID:12831846
  Location: Endoplasmic reticulum lumen
  Evidence for the pathway: experimental (PMID:12831846)
Step 2 of 3: 6-phosphogluconolactonase, gene Pgls, UniProt Q9CQ60, EC 3.1.1.31
  6-phospho-D-glucono-1,5-lactone + H2O = 6-phospho-D-gluconate + H(+) [RHEA:12556]
  Location: Cytoplasm
Step 3 of 3: 6-phosphogluconate dehydrogenase, decarboxylating, gene Pgd, UniProt Q9DCD0, EC 1.1.1.44
  6-phospho-D-gluconate + NADP(+) => D-ribulose 5-phosphate + CO2 + NADPH [RHEA:10116]
  Location: Cytoplasm
